Data on one enzyme class from the literature (BRENDA) (part 7 of 14)

Inhibitors (-) (continued):
- Disulfiram; Rattus norvegicus [Iwata 1990]
- Disulfiram (43.5% inhibition at 0.1 mM); Homo sapiens [Ramsden 2018]
- dithiothreitol; Cavia porcellus, Mus musculus [Nakayama 1982, Nakayama 1986]
- DTNB (56% inhibition at 0.05 mM); Cylindrocarpon sclerotigenum [Saratani 2003]
- DTNB (complete inhibition at 1 mM); Rhodotorula glutinis [Kizaki 2005]
- EDTA (30% inhibition at 1 mM); Cylindrocarpon sclerotigenum [Saratani 2003]
- EDTA (89.8% residual activity at 5 mM); [Candida] boidinii [Jin 2019]
- EDTA (96.8% residual activity in the presence of EDTA); Bacillus cereus [Qin 2019]
- EDTA (addition of EDTA to the enzyme solution in a 1:3 enzyme: EDTA mole ratio, results in a drop of the specific activity of the enzyme immediately by 30%); Candida parapsilosis [Karanam 2019]
- Ethacrynic acid; Homo sapiens [Wermuth 1981]
- Ethacrynic acid (34.4% inhibition at 0.1 mM); Homo sapiens [Ramsden 2018]
- Ethacrynic acid (IC50 for the 3 isozymes CHCR1-3, overview); Cricetulus griseus [Terada 2003]
- Ethacrynic acid (inhibition of enzyme forms V1, V2 and T3); Rattus norvegicus [Iwata 1990]
- ethanol (73.6% residual activity at 5% (v/v)); [Candida] boidinii [Jin 2019]
- FAD; Homo sapiens [Wermuth 1981]
- Fe3+ (1mM, 29% residual activity); Pichia kudriavzevii [Li 2010]
- Fe3+ (2.2 % residual activity at 5 mM); [Candida] boidinii [Jin 2019]
- FeSO4; Cavia porcellus, Mus musculus [Nakayama 1982, Nakayama 1986]
- flavonoids; Homo sapiens, Oryctolagus cuniculus [Wermuth 1981, Imamura 2000]
- Flufenamic acid; Canis lupus familiaris [Endo 2007]
- Furosemide (inhibition of V1, V2 and T3); Rattus norvegicus [Iwata 1990]
- genistein; Canis lupus familiaris [Endo 2007]
- genistein (50% inhibition at 0.028 mM); Sus scrofa [Usami 2003]
- genistein (63% residual activity at 0.05 mM); Homo sapiens [Moschini 2017]
- glycyrrhetinic acid (inhibits both 11beta-hydroxysteroid dehydrogenase and carbonyl reductase activities of the enzyme potently); Homo sapiens [Maser 2006b]
- heptanophenone (inhibitory potency in decreasing order: hexanophenone, valerophenone, heptanophenone, butyrophenone, propiophenone); Sus scrofa [Imamura 2007]
- hexanophenone (competitive. Inhibitory potency in decreasing order: hexanophenone, valerophenone, heptanophenone, butyrophenone, propiophenone); Sus scrofa [Imamura 2007]
- Hg2+; Cavia porcellus, Candida macedoniensis, Candida parapsilosis, Starmerella magnoliae [Usui 1984, Kataoka 1992, Peters 1993, Wada 1998]
- Hg2+ (complete inhibition at 0.01 mM); Kluyveromyces lactis [Yamamoto 2002]
- Hg2+ (complete inhibition at 1 mM); Cylindrocarpon sclerotigenum, Rhodotorula glutinis [Saratani 2003, Kizaki 2005]
- hydroxylamine (1mM, 29.5% residual activity); Pichia kudriavzevii [Li 2010]
- Hydroxyquinoline (1mM, 45% residual activity); Pichia kudriavzevii [Li 2010]
- indomethacin; Homo sapiens, Rattus norvegicus, Cavia porcellus [Wermuth 1981, Iwata 1990, Usui 1984]
- indomethacin (IC50 for the 3 isozymes CHCR1-3, overview); Cricetulus griseus [Terada 2003]
- iodoacetamide (46% inhibition at 1 mM); Kluyveromyces lactis [Yamamoto 2002]
- iodoacetate; Homo sapiens [Wermuth 1981]
- iodoacetate (19% inhibition at 1 mM); Rhodotorula glutinis [Kizaki 2005]
- iodoacetate (2 mM, complete inhibition); Methanobacterium palustre [Bleicher 1991]
- Isobutyramide; Mus musculus [Nakayama 1986]
- Isopropanol (41.1% residual activity at 5% (v/v)); [Candida] boidinii [Jin 2019]
- kaempferol; Canis lupus familiaris [Endo 2007]
- kaempferol (50% inhibition at 0.015 mM); Sus scrofa [Usami 2003]
- L-cysteine (1mM, 18.5% residual activity); Pichia kudriavzevii [Li 2010]
- lithocholic acid; Canis lupus familiaris [Endo 2007]
- megestrol acetate (IC50 for the 3 isozymes CHCR1-3, overview); Cricetulus griseus [Terada 2003]
- menadione (32.6% inhibition at 0.01 mM, 95.7% inhibition at 0.1 mM); Homo sapiens [Ramsden 2018]
- menadione (inhibits the reduction of bupropion in liver cytosol); Homo sapiens [Molnari 2012]
- Methyl vinyl ketone (74% inhibition at 10 mM); Kluyveromyces lactis [Yamamoto 2002]
- methyltestosterone (IC50 for the 3 isozymes CHCR1-3, overview); Cricetulus griseus [Terada 2003]
- Mg2+; Candida parapsilosis [Karanam 2019]
- Mg2+ (40.5% residual activity at 5 mM); [Candida] boidinii [Jin 2019]
- Mg2+ (73.9% residual activity in the presence of Mg2+); Bacillus cereus [Qin 2019]
- Mg2+ (94.22% residual activity at 1 mM); Bacillus subtilis [Luo 2019]
- Mn2+; Candida parapsilosis [Karanam 2019]
- Mn2+ (97.6% residual activity in the presence of Mn2+); Bacillus cereus [Qin 2019]
- myristic acid; Canis lupus familiaris [Endo 2007]
- myristic acid (50% inhibition at 0.025 mM); Sus scrofa [Usami 2003]
- N-ethylmaleimide; Cavia porcellus [Nakayama 1982]
- N-ethylmaleimide (1mM, 5.3% residual activity); Pichia kudriavzevii [Li 2010]
- N-ethylmaleimide (80% inhibition at 1 mM); Kluyveromyces lactis [Yamamoto 2002]
- NAD+; Cavia porcellus [Nakayama 1982, Matsuura 1988]
- NADP+; Homo sapiens, Cavia porcellus, Oryctolagus cuniculus [Wermuth 1981, Nakayama 1982, Matsuura 1988, Imamura 1999]
- NADP+ (NADPH-linked reductase activities of CHCRs are partly inhibited by 2 mM NADP+; NADPH-linked reductase activities of CHCRs are partly inhibited by 2 mM NADP+; NADPH-linked reductase activities of CHCRs are partly inhibited by 2 mM NADP+); Cricetulus griseus [Miura 2009a]
- NADPH (competitive to NADH); Cavia porcellus [Matsuura 1988]
- naringenin; Homo sapiens [Zimmermann 2009]
- NEM (30% inhibition at 1 mM); Rhodotorula glutinis [Kizaki 2005]
- Ni2+; Candida parapsilosis [Karanam 2019]
- nicotinic acid (weak); Cavia porcellus [Nakayama 1982]
- Norethindrone (IC50 for the 3 isozymes CHCR1-3, overview); Cricetulus griseus [Terada 2003]
- o-phenanthroline (about 11% inhibition at 1 mM); Kluyveromyces lactis [Yamamoto 2002]
- oxalate (1mM, 42.8% residual activity); Pichia kudriavzevii [Li 2010]
- p-chloromercuribenzoate; Cavia porcellus, Candida macedoniensis [Usui 1984, Kataoka 1992]
- p-chloromercuribenzoate (76% inhibition at 1 mM); Rhodotorula glutinis [Kizaki 2005]
- p-chloromercuribenzoate (complete inhibition at 0.05 mM); Kluyveromyces lactis [Yamamoto 2002]
- p-hydroxymercuribenzoate; Homo sapiens, Cavia porcellus, Rattus norvegicus, Candida parapsilosis [Wermuth 1981, Nakayama 1982, Iwata 1990, Inazu 1992, Peters 1993]
- Pb2+; Candida macedoniensis [Kataoka 1992]
- Phenylglyoxal (acts on a catalytic arginine located at the cofactor binding site, rapid inactivation of the liver enzyme, kinetics, NADP+, 2'-AMP, 2',5'-ADP, and 2'-phospho-5'-ADP-ribose partly protect, but 4-acetylpyridine, 5'-AMP, 5'-ADP, NMN and NAD+ do not); Oryctolagus cuniculus [Imamura 2003]
- Phenylglyoxal (irreversible inactivation); Homo sapiens [Bohren 1987a]
- phenylpyruvic acid; Cavia porcellus [Nakayama 1982]
- PMSF (about 10% inhibition at 1 mM); Kluyveromyces lactis [Yamamoto 2002]
- progesterone; Cavia porcellus [Usui 1984]
- propiophenone (inhibitory potency in decreasing order: hexanophenone, valerophenone, heptanophenone, butyrophenone, propiophenone); Sus scrofa [Imamura 2007]
- pyrazole; Cavia porcellus, Sus scrofa, Mus musculus [Nakayama 1982, Matsuura 1988, Oritani 1992, Nakayama 1986]
- pyrazole (IC50 for the 3 isozymes CHCR1-3, overview); Cricetulus griseus [Terada 2003]
- Pyridine (19.8% residual activity at 5% (v/v)); [Candida] boidinii [Jin 2019]
- pyruvate (inactivation of isozyme CHCR2, not of isozymes CHCR1 and 3); Cricetulus griseus [Terada 2003]
- quercetin; Homo sapiens, Cavia porcellus, Rattus norvegicus, Candida macedoniensis, Starmerella magnoliae, Canis lupus familiaris, Equus caballus, Mus musculus [Wermuth 1981, Nakayama 1982, Iwata 1990, Kataoka 1992, Wada 1998, Endo 2007, Carlquist 2008, Gonzalez-Covarrubias 2008, Moschini 2017, Morgan 2017]
- quercetin (16% inhibition at 0.1 mM); Cylindrocarpon sclerotigenum [Saratani 2003]
- quercetin (31.5% inhibition at 0.1 mM); Kluyveromyces lactis [Yamamoto 2002]
- quercetin (50% inhibition at 0.016 mM); Sus scrofa [Usami 2003]
- quercetin (56.4% inhibition at 0.01 mM, 81.6% inhibition at 0.1 mM); Homo sapiens [Ramsden 2018]
- quercetin (complete inhibition at 0.1 mM); Rhodotorula glutinis [Kizaki 2005]
- quercitrin; Cavia porcellus, Gallus gallus, Homo sapiens [Usui 1984, Nishinaka 1993, Inazu 1992, Carlquist 2008, Moschini 2017]
- quercitrin (IC50 for the 3 isozymes CHCR1-3, overview); Cricetulus griseus [Terada 2003]
- Retin; Homo sapiens [Wermuth 1981]
- rutin; Homo sapiens [Slupe 2005, Carlquist 2008, Moschini 2017]
- rutin (competitive); Canis lupus familiaris [Ferguson 2015]
- rutoside; Homo sapiens [Kandeel 2019]
- S-nitrosoglutathione (substrate inhibition above 5 * Km, enzyme is covalantly modified. Treatment with dithiothreitol, but not with ascorbic acid, rescues the activity); Homo sapiens [Staab 2011]
- S-nitrosoglutathione (treatment leads concentration-dependent S-glutathionylation of cysteines at positions 122, 150, 226, 227. Residues C226/C227 form a disulfide bond. Treatment results in a 25fold decrease in kcat with menadione, 4-benzoylpyridine, 2,3-hexanedione, daunorubicinand 1,4-naphthoquinone, with concomitant increase in kcat for substrates containing a 1,2-diketo group in a ring structure. Except for 9,10-phenanthrenequinone, all changes in kcat are at least in part compensated for by a similar change in Km, overall yielding no drastic changes in catalytic efficiency); Homo sapiens [Hartmanova 2013]
- Sn2+; Candida macedoniensis [Kataoka 1992]
- sodium dodecylsulfate (0.1% w/v, complete loss of activity); Scheffersomyces stipitis [Ye 2009b]
- Sodium phenobarbitone (enzyme form CR2 inhibited, CR1 slightly); Cavia porcellus [Usui 1984]
- testosterone; Cavia porcellus [Usui 1984]
- tetrahydrofuran (24.1% residual activity at 5% (v/v)); [Candida] boidinii [Jin 2019]
- Tetramethyleneglutaric acid; Homo sapiens [Wermuth 1981]
- triclosan; Homo sapiens [Zimmermann 2009]
- Triton X-100 (1% v/v, 88% residual activity); Scheffersomyces stipitis [Ye 2009b]
- valerophenone (inhibitory potency in decreasing order: hexanophenone, valerophenone, heptanophenone, butyrophenone, propiophenone); Sus scrofa [Imamura 2007]
- Valproic acid; Canis lupus familiaris [Endo 2007]
- warfarin (IC50 for the 3 isozymes CHCR1-3, overview); Cricetulus griseus [Terada 2003]
- wedelolactone; Homo sapiens [Zimmermann 2009]
- Zn2+; Candida parapsilosis [Peters 1993]
- Zn2+ (1 mM, 97% inhibition; 97% inhibition at 1 mM); Thermotoga maritima [Ma 2013]
- Zn2+ (43% inhibition at 1 mM); Rhodotorula glutinis [Kizaki 2005]
- Zn2+ (88% inhibition at 1 mM); Kluyveromyces lactis [Yamamoto 2002]
- ZnCl2; Candida parapsilosis [Karanam 2019]
- ZnSO4; Candida parapsilosis [Karanam 2019]

Ki:
- 0.00004 mM for 14,16-dihydroxy-3,8-dimethyl-3,4,5,6,9,10-hexahydro-1H-2-benzoxacyclotetradecine-1,7(8H)-dione (pH 6.9, temperature not specified in the publication); Homo sapiens [Zimmermann 2009]
- 0.00006 mM for triclosan (pH 6.9, temperature not specified in the publication); Homo sapiens [Zimmermann 2009]
- 0.00011 mM for chrysin (pH 6.9, temperature not specified in the publication); Homo sapiens [Zimmermann 2009]
- 0.00052 mM for radiciol (pH 6.9, temperature not specified in the publication); Homo sapiens [Zimmermann 2009]
- 0.0006 mM for wedelolactone (pH 6.9, temperature not specified in the publication); Homo sapiens [Zimmermann 2009]
- 0.00203 mM for Biochanin A (pH 6.9, temperature not specified in the publication); Homo sapiens [Zimmermann 2009]
- 0.00203 mM for Biochanin A (pH and temperature not specified in the publication); Homo sapiens [Kandeel 2019]
- 0.00343 mM for naringenin (pH 6.9, temperature not specified in the publication); Homo sapiens [Zimmermann 2009]
- 0.0105 mM for 4-amino-1-tert-butyl-3-(2-hydroxyphenyl)pyrazolo[3,4-d]pyrimidine (for doxorubicin metabolism); Homo sapiens [Kassner 2008]
- 0.033 mM for 7-monohydroxyethylrutoside (CBR1 V88 with menadione as substrate); Homo sapiens [Gonzalez-Covarrubias 2008]
- 0.033 mM for rutoside (pH and temperature not specified in the publication); Homo sapiens [Kandeel 2019]
- 0.045 mM for 7-monohydroxyethylrutoside (CBR1 V88 with daunorubicin as substrate); Homo sapiens [Gonzalez-Covarrubias 2008]
- 0.05 mM for 7-monohydroxyethylrutoside (CBR1 V88 with cofactor NADPH, with a fixed 0.4 mM daunorubicin concentration); Homo sapiens [Gonzalez-Covarrubias 2008]
- 0.14 mM for 7-monohydroxyethylrutoside (CBR1 V88 with cofactor NADPH, with a fixed 0.15 mM menadione concentration); Homo sapiens [Gonzalez-Covarrubias 2008]
- 0.67 mM for S-nitrosoglutathione (wild-type, pH 7.4, temperature not specified in the publication); Homo sapiens [Staab 2011]

IC50:
- 0.00021 mM for 14,16-dihydroxy-3,8-dimethyl-3,4,5,6,9,10-hexahydro-1H-2-benzoxacyclotetradecine-1,7(8H)-dione (pH 6.9, temperature not specified in the publication); Homo sapiens [Zimmermann 2009]
- 0.0004 mM for triclosan (pH 6.9, temperature not specified in the publication); Homo sapiens [Zimmermann 2009]
- 0.00067 mM for chrysin (pH 6.9, temperature not specified in the publication); Homo sapiens [Zimmermann 2009]
- 0.00074 mM for rutin (at pH 8.4 and 37°C); Homo sapiens [Moschini 2017]
- 0.0011 mM for 3-[2-(2,4-dihydroxyphenyl)-1-(4-hydroxybenzyl)-2-oxoethyl]-5,7-dihydroxy-2-(4-hydroxyphenyl)-4H-chromen-4-one (pH 7.4, 37°C); Homo sapiens [Carlquist 2008]
- 0.0013 mM for 4-amino-1-tert-butyl-3-(2-hydroxyphenyl)pyrazolo[3,4-d]pyrimidine (for menadione metabolism); Homo sapiens [Kassner 2008]
- 0.0014 mM for rutin (mutant D218V, pH 7.4, 37°C); Canis lupus familiaris [Ferguson 2015]
- 0.00165 mM for quercetin (at pH 8.4 and 37°C); Homo sapiens [Moschini 2017]
- 0.0018 mM for rutin (wild-type, pH 7.4, 37°C); Canis lupus familiaris [Ferguson 2015]
- 0.00182 mM for quercitrin (at pH 8.4 and 37°C); Homo sapiens [Moschini 2017]
- 0.0021 mM for 5beta-cholanoic acid (pH 6.0); Canis lupus familiaris [Endo 2007]
- 0.0021 mM for rutin (pH 7.4, 37°C); Homo sapiens [Carlquist 2008]
- 0.00327 mM for radiciol (pH 6.9, temperature not specified in the publication); Homo sapiens [Zimmermann 2009]
- 0.0033 mM for lithocholic acid (pH 6.0); Canis lupus familiaris [Endo 2007]
- 0.0036 mM for 3-(2-(2,4-dihydroxyphenyl)-1-[hydroxy(4-hydroxyphenyl)methyl]-2-oxoethyl)-5,7-dihydroxy-2-(4-hydroxyphenyl)-4H-chromen-4-one (pH 7.4, 37°C); Homo sapiens [Carlquist 2008]
- 0.00378 mM for wedelolactone (pH 6.9, temperature not specified in the publication); Homo sapiens [Zimmermann 2009]
- 0.0042 mM for (2E)-1-(2,4-dihydroxyphenyl)-3-(2',4',6-trihydroxy-5'-[(2E)-3-(4-hydroxyphenyl)prop-2-enoyl]biphenyl-3-yl)prop-2-en-1-one (pH 7.4, 37°C); Homo sapiens [Carlquist 2008]
- 0.0061 mM for 3-[2,3-dihydroxy-4-methoxy-5-(3-methylbut-2-en-1-yl)phenyl]-5,7-dihydroxy-4H-chromen-4-one (pH 7.4, 37°C); Homo sapiens [Carlquist 2008]
- 0.0061 mM for genistein (pH 6.0); Canis lupus familiaris [Endo 2007]
- 0.0062 mM for quercetin (pH 7.4, 37°C); Homo sapiens [Carlquist 2008]
- 0.0065 mM for quercitrin (pH 7.4, 37°C); Homo sapiens [Carlquist 2008]
- 0.008 mM for 7-O-beta-D-glucopyranos2-ulosyl-quercetin (pH 7.4, 37°C); Homo sapiens [Carlquist 2008]
- 0.011 mM for myristic acid (pH 6.0); Canis lupus familiaris [Endo 2007]
- 0.0127 mM for Biochanin A (pH 6.9, temperature not specified in the publication); Homo sapiens [Zimmermann 2009]
- 0.014 mM for quercetin (CBR1 I88 with daunorubicin as substrate); Homo sapiens [Gonzalez-Covarrubias 2008]
- 0.015 mM for Dehydrolithocholic acid (pH 6.0); Canis lupus familiaris [Endo 2007]
- 0.017 mM for kaempferol (pH 6.0); Canis lupus familiaris [Endo 2007]
- 0.019 mM for quercetin (CBR1 I88 with doxorubicin as substrate); Homo sapiens [Gonzalez-Covarrubias 2008]
- 0.0215 mM for naringenin (pH 6.9, temperature not specified in the publication); Homo sapiens [Zimmermann 2009]
- 0.022 mM for quercetin (pH 6.0); Canis lupus familiaris [Endo 2007]
- 0.023 mM for bromosulfophthalein (pH 6.0); Canis lupus familiaris [Endo 2007]
- 0.025 mM for quercetin (CBR1 V88 with daunorubicin as substrate); Homo sapiens [Gonzalez-Covarrubias 2008]
- 0.034 mM for 3',4',7-tris[O-(2-hydroxyethyl)]rutin (CBR1 I88 with ddoxorubicin as substrate); Homo sapiens [Gonzalez-Covarrubias 2008]
- 0.035 mM for Valproic acid (pH 6.0); Canis lupus familiaris [Endo 2007]
- 0.037 mM for 7-monohydroxyethylrutoside (CBR1 I88 with doxorubicin as substrate); Homo sapiens [Gonzalez-Covarrubias 2008]
- 0.043 mM for quercetin (CBR1 V88 with doxorubicin as substrate); Homo sapiens [Gonzalez-Covarrubias 2008]
- 0.053 mM for 3',4',7-tris[O-(2-hydroxyethyl)]rutin (CBR1 V88 with doxorubicin as substrate); Homo sapiens [Gonzalez-Covarrubias 2008]
- 0.055 mM for Flufenamic acid (pH 6.0); Canis lupus familiaris [Endo 2007]
- 0.059 mM for 7-monohydroxyethylrutoside (CBR1 V88 with doxorubicin as substrate); Homo sapiens [Gonzalez-Covarrubias 2008]
- 0.164 mM for 7-monohydroxyethylrutoside (CBR1 I88 with daunorubicin as substrate); Homo sapiens [Gonzalez-Covarrubias 2008]
- 0.2 mM for NADP+ (at 2 mM); Cricetulus griseus [Miura 2009a]
- 0.214 mM for 3',4',7-tris[O-(2-hydroxyethyl)]rutin (CBR1 I88 with daunorubicin as substrate); Homo sapiens [Gonzalez-Covarrubias 2008]
- 0.219 mM for 7-monohydroxyethylrutoside (CBR1 V88 with daunorubicin as substrate); Homo sapiens [Gonzalez-Covarrubias 2008]
- 0.383 mM for 3',4',7-tris[O-(2-hydroxyethyl)]rutin (CBR1 V88 with daunorubicin as substrate); Homo sapiens [Gonzalez-Covarrubias 2008]
- 2 mM for NADP+ (at 2 mM); Cricetulus griseus [Miura 2009a]

KM:
- kinetics; Sus scrofa [Oginuma 2005]
- overview; Homo sapiens, Rattus norvegicus, Cavia porcellus [Wermuth 1981, Iwata 1990, Usui 1984]
- pharmacokinetics of acetohexamide in male Wistar-Imamichi, showing very low enzyme amount, and Sprague-Dawley rats, overview; Rattus norvegicus [Imamura 2005]
- reaction and cofactor binding kinetics of wild-type and mutant enzymes, thermodynamics, overview; Starmerella magnoliae [Morikawa 2005]
- recombinant enzyme, steady-state kinetics, molecular modeling and substrate docking studies; Homo sapiens [Slupe 2005]
- the glucocorticoid and xenobiotic reductase activities show cooperative kinetics; Homo sapiens [Maser 2006b]
- 0.000000053 mM for 4-benzoylpyridine (wild-type); Homo sapiens [Miura 2009b]
- 0.000000058 mM for 4-benzoylpyridine (mutant P230W); Homo sapiens [Miura 2009b]
- 0.000000067 mM for menadione (wild-type); Homo sapiens [Miura 2009b]
- 0.000000079 mM for menadione (mutant P230W); Homo sapiens [Miura 2009b]
- 0.000000089 mM for menadione (wild-type); Cricetulus griseus [Miura 2009b]
- 0.000000097 mM for menadione (mutant W230P); Cricetulus griseus [Miura 2009b]
- 0.0000003 mM for menadione (wild-type and mutant W230P); Rattus norvegicus [Miura 2009b]
- 0.00000054 mM for 4-benzoylpyridine (mutant W230P); Cricetulus griseus [Miura 2009b]
- 0.00000062 mM for 4-benzoylpyridine (wild-type); Cricetulus griseus [Miura 2009b]
- 0.0000015 mM for 4-benzoylpyridine (wild-type); Rattus norvegicus [Miura 2009b]
- 0.0000018 mM for 4-benzoylpyridine (mutant W230P); Rattus norvegicus [Miura 2009b]
- 0.0008 mM for isatin (wild-type, pH 7.4, 37°C); Homo sapiens [Hartmanova 2013]
- 0.001 mM for estrone (pH 6.5, 25°C); Gallus gallus [Fukuda 2015]
- 0.00183 mM for isatin (at 100 mM sodium phosphate buffer, pH 6.5, 0.065 mM NADPH, 25°C); Cricetulus griseus [Miura 2009a]
- 0.002 mM for 9,10-phenanthrenequinone (pH 6.0); Canis lupus familiaris [Endo 2007]
- 0.002 mM for 9,10-phenanthrenequinone (pH 6.0, recombinant enzyme); Sus scrofa [Usami 2003]
- 0.002 mM for 9,10-phenanthrenequinone (pH 6.5, 25°C); Gallus gallus [Fukuda 2015]
- 0.002 mM for 9,10-phenanthrenquinone; Sus scrofa [Schieber 1992]
- 0.002 mM for pyridine 4-aldehyde (cofactor NADPH); Cavia porcellus [Nakayama 1982]
- 0.00214 mM for NADPH (at 100 mM sodium phosphate buffer, pH 6.5, 0.065 mM NADPH, 25°C); Cricetulus griseus [Miura 2009a]
- 0.0022 mM for NADPH (at 100 mM sodium phosphate buffer, pH 6.5, 0.065 mM NADPH, 25°C); Cricetulus griseus [Miura 2009a]
- 0.0026 mM for ethyl 4-chloro-3-oxobutanoate (pH 6.5, 30°C, recombinant mutant S1M4); Starmerella magnoliae [Morikawa 2005]
- 0.0026 mM for isatin (at 100 mM sodium phosphate buffer, pH 6.5, 0.065 mM NADPH, 25°C); Cricetulus griseus [Miura 2009a]
- 0.003 mM for 9,10-phenanthroline (pH 5.5, 37°C); Sus scrofa [Oginuma 2005]
- 0.003 mM for ethyl 4-chloro-3-oxobutanoate (pH 6.5, 30°C, recombinant wild-type enzyme); Starmerella magnoliae [Morikawa 2005]
- 0.0039 mM for ethyl 4-chloro-3-oxobutanoate (pH 6.5, 30°C, recombinant mutant S1M1); Starmerella magnoliae [Morikawa 2005]
- 0.004 mM for 1-phenylisatin (pH 6.0, recombinant enzyme); Sus scrofa [Usami 2003]
- 0.004 mM for 4-Nitroacetophenone (cofactor NADPH); Cavia porcellus [Nakayama 1982]
- 0.004-0.01 mM for NADPH (+ 4-nitrobenzaldehyde, Km depending on enzyme form); Homo sapiens [Wermuth 1981]
- 0.0043 mM for 9,10-phenanthrenequinone (residues 142-143, 230, 236-244, 270 of CBR3 exchanged to the corresponding amino acids of CBR1); Homo sapiens [El-Hawari 2009]
- 0.0045 mM for NADPH (pH 8.4, 25°C); Homo sapiens [Rotondo 2016]
- 0.0046 mM for 9,10-phenantrenequinone (at pH 8.4 and 37°C); Homo sapiens [Moschini 2017]
- 0.006 mM for NADPH; Oryctolagus cuniculus [Imamura 1999]
- 0.0065 mM for 3-glutathionyl-nonanal (pH 8.4, 25°C); Homo sapiens [Rotondo 2016]
- 0.0065 mM for glutathionyl-nonanal (at pH 8.4 and 37°C); Homo sapiens [Moschini 2017]
- 0.0073 mM for 1,4-Naphthoquinone (wild-type, pH 7.4, 25°C); Homo sapiens [Hartmanova 2013]
- 0.0073 mM for 1,4-Naphthoquinone (wild-type, pH 7.4, 37°C); Homo sapiens [Hartmanova 2013]
- 0.0078 mM for isatin (wild-type CBR1); Homo sapiens [El-Hawari 2009]
- 0.008 mM for benzoylformic acid ethyl ester (pH 6.0); Canis lupus familiaris [Endo 2007]
- 0.008 mM for isatin (wild-type, pH 7.4, 25°C); Homo sapiens [Hartmanova 2013]
- 0.0089 mM for 9,10-phenanthrenequinone (residues 230, 236-244, 270 of CBR3 exchanged to the corresponding amino acids of CBR1); Homo sapiens [El-Hawari 2009]
- 0.009 mM for 1-phenylisatin (pH 6.0); Canis lupus familiaris [Endo 2007]
- 0.009 mM for all-trans-retinal (pH 7.4); Canis lupus familiaris [Endo 2007]
- 0.009 mM for menadione (cofactor NADPH); Cavia porcellus [Nakayama 1982]
- 0.0092 mM for 9,10-phenanthrenequinone (residues 97-98, 230, 236-244 of CBR3 exchanged to the corresponding amino acids of CBR1); Homo sapiens [El-Hawari 2009]
- 0.01 mM for valerophenone (pH 6.0); Canis lupus familiaris [Endo 2007]
- 0.011 mM for hexanophenone (pH 6.0); Canis lupus familiaris [Endo 2007]
- 0.012 mM for methyl-1,4-benzoquinone (cofactor NADPH); Cavia porcellus [Nakayama 1982]
- 0.0128 mM for 9,10-phenanthrenequinone (mutant C227S, pH 7.4, temperature not specified in the publication); Homo sapiens [Staab 2011]
- 0.0136 mM for diacetyl (pH 7.4, 30°C); Gluconobacter oxydans [Gao 2013]
- 0.014 mM for menadione (after treatment with S-nitrosoglutathione, pH 7.4, 25°C); Homo sapiens [Hartmanova 2013]
- 0.014 mM for menadione (enzyme modified by S-nitrosoglutathione, pH 7.4, 37°C); Homo sapiens [Hartmanova 2013]
- 0.0145 mM for 9,10-phenanthrenequinone (pH 6.0, 50°C); Aeropyrum pernix [Fukuda 2016]
- 0.015 mM for pyridine 3-aldehyde (cofactor NADPH); Cavia porcellus [Nakayama 1982]
- 0.015-0.017 mM for ubiquinone-1 (Km depending on enzyme form); Homo sapiens [Wermuth 1981]
- 0.016 mM for 4-benzoylpyridine (after treatment with S-nitrosoglutathione, pH 7.4, 25°C); Homo sapiens [Hartmanova 2013]
- 0.016 mM for 4-benzoylpyridine (enzyme modified by S-nitrosoglutathione, pH 7.4, 37°C); Homo sapiens [Hartmanova 2013]
- 0.0167 mM for NADPH (pH 6.5, 30°C, recombinant wild-type enzyme); Starmerella magnoliae [Morikawa 2005]
- 0.017 mM for isatin (after treatment with S-nitrosoglutathione, pH 7.4, 25°C); Homo sapiens [Hartmanova 2013]
- 0.017 mM for isatin (enzyme modified by S-nitrosoglutathione, pH 7.4, 37°C); Homo sapiens [Hartmanova 2013]
- 0.017 mM for NADPH; Starmerella magnoliae [Wada 1998]
- 0.018 mM for 9,10-phenanthrenequinone (after treatment with S-nitrosoglutathione, pH 7.4, 25°C); Homo sapiens [Hartmanova 2013]
- 0.018 mM for 9,10-phenanthrenequinone (enzyme modified by S-nitrosoglutathione, pH 7.4, 37°C); Homo sapiens [Hartmanova 2013]
- 0.018 mM for heptanophenone (pH 6.0); Canis lupus familiaris [Endo 2007]

Enzyme: EC 1.1.1.184: carbonyl reductase (NADPH).

References:
[Wermuth 1981] Wermuth, B. Purification and properties of an NADPH-dependent carbonyl reductase from human brain. Relationship to prostaglandin 9-ketoreductase and xenobiotic ketone reductase (1981), J. Biol. Chem., 256, 1206-1213.
[Nakayama 1982] Nakayama, T.; Hara, A.; Sawada, H. Purification and characterization of a novel pyrazole-sensitive carbonyl reductase in guinea pig lung (1982), Arch. Biochem. Biophys., 217, 564-573.
[Bohren 1987a] Bohren, K.M.; von Wartburg, J.P.; Wermuth, B. Inactivation of carbonyl reductase from human brain by phenylglyoxal and 2,3-butanedione: a comparison with aldehyde reductase and aldose reductase (1987), Biochim. Biophys. Acta, 916, 185-192.
[Iwata 1990] Iwata, N.; Inazu, N.; Takeo, S.; Satoh, T. Carbonyl reductases from rat testis and vas deferens. Purification, properties and localization (1990), Eur. J. Biochem., 193, 75-81.
[Matsuura 1988] Matsuura, K.; Nakayama, T.; Nakagawa, M.; Hara, A.; Sawada, H. Kinetic mechanism of pulmonary carbonyl reductase (1988), Biochem. J., 252, 17-22.
[Oritani 1992] Oritani, H.; Deyashiki, Y.; Nakayama, T.; Hara, A.; Sawada, H.; Matsuura, K.; Bunai, Y.; Ohya, I. Purification and characterization of pig lung carbonyl reductase (1992), Arch. Biochem. Biophys., 292, 539-547.
[Usui 1984] Usui, S.; Hara, A.; Nakayama, T.; Sawada, H. Purification and characterization of two forms of microsomal carbonyl reductase in guinea pig liver (1984), Biochem. J., 223, 697-705.
[Nakayama 1986] Nakayama, T.; Yashiro, K.; Inoue, Y.; Matsuura, K.; Ichikawa, H.; Hara, A.; Sawada, H. Characterization of pulmonary carbonyl reductase of mouse and guinea pig (1986), Biochim. Biophys. Acta, 882, 220-227.
[Nishinaka 1993] Nishinaka, T.; Kinoshita, Y.; Terada, N.; Terada, T.; Mizoguchi, T.; Nishihara, T. Characterization of multiple forms of carbonyl reductase from chicken liver (1993), Enzyme, 46, 221-228.
[Inazu 1992] Inazu, N.; Ruepp, B.; Wirth, H.; Wermuth, B. Carbonyl reductase from human testis: purification and comparison with carbonyl reductase from human brain and rat testis (1992), Biochim. Biophys. Acta, 1116, 50-56.
[Kataoka 1992] Kataoka, M.; Doi, Y.; Sim, T.S.; Shimizu, S.; Yamada, H. A novel NADPH-dependent carbonyl reductase of Candida macedoniensis: purification and characterization (1992), Arch. Biochem. Biophys., 294, 469-474.
[Imamura 1999] Imamura, Y.; Migita, T.; Otagiri, M.; Choshi, T.; Hibino, S. Purification and catalytic properties of a tetrameric carbonyl reductase from rabbit heart (1999), J. Biochem., 125, 41-47.
[Imamura 2000] Imamura, Y.; Migita, T.; Uriu, Y.; Otagiri, M.; Okawara, T. Inhibitory effects of flavonoids on rabbit heart carbonyl reductase (2000), J. Biochem., 127, 653-658.
[Peters 1993] Peters, J.; Minuth, T.; Kula, M.R. A novel NADH-dependent carbonyl reductase with an extremely broad substrate range from Candida parapsilosis: purification and characterization (1993), Enzyme Microb. Technol., 15, 950-958.
[Wada 1998] Wada, M.; Kataoka, M.; Kawabata, H.; Yasohara, Y.; Kizaki, N.; Hasegawa, J.; Shimizu, S. Purification and characterization of NADPH-dependent carbonyl reductase, involved in stereoselective reduction of ethyl 4-chloro-3-oxobutanoate, from Candida magnoliae (1998), Biosci. Biotechnol. Biochem., 62, 280-285.
[Schieber 1992] Schieber, A.; Frank, R.W.; Ghisla, S. Purification and properties of prostaglandin 9-ketoreductase from pig and human kidney. Identity with human carbonyl reductase (1992), Eur. J. Biochem., 206, 491-502.
[Yamamoto 2002] Yamamoto, H.; Kimoto, N.; Matsuyama, A.; Kobayashi, Y. Purification and properties of a carbonyl reductase useful for production of ethyl (S)-4-chloro-3-hydroxybutanoate from Kluyveromyces lactis (2002), Biosci. Biotechnol. Biochem., 66, 1775-1778.
[Saratani 2003] Saratani, Y.; Uheda, E.; Yamamoto, H.; Nishimura, A.; Yoshizako, F. Purification and properties of a carbonyl reductase involved in stereoselective reduction of ethyl 4-chloro-3-oxobutanoate from Cylindrocarpon sclerotigenum IFO 31855 (2003), Biosci. Biotechnol. Biochem., 67, 1417-1420.
[Kizaki 2005] Kizaki, N.; Sawa, I.; Yano, M.; Yasohara, Y.; Hasegawa, J. Purification and characterization of a yeast carbonyl reductase for synthesis of optically active (R)-styrene oxide derivatives (2005), Biosci. Biotechnol. Biochem., 69, 79-86.
[Usami 2003] Usami, N.; Ishikura, S.; Abe, H.; Nagano, M.; Uebuchi, M.; Kuniyasu, A.; Otagiri, M.; Nakayama, H.; Imamura, Y.; Hara, A. Cloning, expression and tissue distribution of a tetrameric form of pig carbonyl reductase (2003), Chem. Biol. Interact., 143-144, 353-361.
[Terada 2003] Terada, T.; Sugihara, Y.; Nakamura, K.; Mizobuchi, H.; Maeda, M. Further characterization of chinese hamster carbonyl reductases (CHCRs) (2003), Chem. Biol. Interact., 143-144, 373-381.
[Imamura 2003] Imamura, Y.; Koga, T.; Shimada, H.; Otagiri, M. Inactivation of rabbit liver carbonyl reductase by phenylglyoxal and 2,3,4-trinitrobenzenesulfonate sodium (2003), J. Enzyme Inhib. Med. Chem., 18, 35-39.
[Imamura 2005] Imamura, Y.; Shimada, H. Differential pharmacokinetics of acetohexamide in male Wistar-Imamichi and Sprague-Dawley rats: role of microsomal carbonyl reductase (2005), Biol. Pharm. Bull., 28, 185-187.
[Morikawa 2005] Morikawa, S.; Nakai, T.; Yasohara, Y.; Nanba, H.; Kizaki, N.; Hasegawa, J. Highly active mutants of carbonyl reductase S1 with inverted coenzyme specificity and production of optically active alcohols (2005), Biosci. Biotechnol. Biochem., 69, 544-552.
[Slupe 2005] Slupe, A.; Williams, B.; Larson, C.; Lee, L.M.; Primbs, T.; Bruesch, A.J.; Bjorklund, C.; Warner, D.L.; Peloquin, J.; Shadle, S.E.; Gambliel, H.A.; Cusack, B.J.; Olson, R.D.; Charlier, H.A. Reduction of 13-deoxydoxorubicin and daunorubicinol anthraquinones by human carbonyl reductase (2005), Cardiovasc. Toxicol., 5, 365-376.
[Oginuma 2005] Oginuma, M.; Shimada, H.; Imamura, Y. Involvement of carbonyl reductase in superoxide formation through redox cycling of adrenochrome and 9,10-phenanthrenequinone in pig heart (2005), Chem. Biol. Interact., 155, 148-154.
[Maser 2006b] Maser, E.; Wsol, V.; Martin, H.J. 11beta-Hydroxysteroid dehydrogenase type 1: purification from human liver and characterization as carbonyl reductase of xenobiotics (2006), Mol. Cell. Endocrinol., 248, 34-37.
[Endo 2007] Endo, S.; Matsunaga, T.; Nagano, M.; Abe, H.; Ishikura, S.; Imamura, Y.; Hara, A. Characterization of an oligomeric carbonyl reductase of dog liver: its identity with peroxisomal tetrameric carbonyl reductase (2007), Biol. Pharm. Bull., 30, 1787-1791.
[Carlquist 2008] Carlquist, M.; Frejd, T.; Gorwa-Grauslund, M.F. Flavonoids as inhibitors of human carbonyl reductase 1 (2008), Chem. Biol. Interact., 174, 98-108.
[Imamura 2007] Imamura, Y.; Narumi, R.; Shimada, H. Inhibition of carbonyl reductase activity in pig heart by alkyl phenyl ketones (2007), J. Enzyme Inhib. Med. Chem., 22, 105-109.
[Miura 2009a] Miura, T.; Nishinaka, T.; Takama, M.; Murakami, M.; Terada, T. Chinese hamster monomeric carbonyl reductases of the short-chain dehydrogenase/reductase superfamily (2009), Chem. Biol. Interact., 178, 110-116.
[Miura 2009b] Miura, T.; Itoh, Y.; Takada, M.; Tsutsui, H.; Yukimura, T.; Nishinaka, T.; Terada, T. Investigation of the role of the amino acid residue at position 230 for catalysis in monomeric carbonyl reductase 3 (2009), Chem. Biol. Interact., 178, 211-214.
[El-Hawari 2009] El-Hawari, Y.; Favia, A.D.; Pilka, E.S.; Kisiela, M.; Oppermann, U.; Martin, H.J.; Maser, E. Analysis of the substrate-binding site of human carbonyl reductases CBR1 and CBR3 by site-directed mutagenesis (2009), Chem. Biol. Interact., 178, 234-241.
[Kassner 2008] Kassner, N.; Huse, K.; Martin, H.J.; Goedtel-Armbrust, U.; Metzger, A.; Meineke, I.; Brockmoeller, J.; Klein, K.; Zanger, U.M.; Maser, E.; Wojnowski, L. Carbonyl reductase 1 is a predominant doxorubicin reductase in the human liver (2008), Drug Metab. Dispos., 36, 2113-2120.
[Gonzalez-Covarrubias 2008] Gonzalez-Covarrubias, V.; Kalabus, J.L.; Blanco, J.G. Inhibition of polymorphic human carbonyl reductase 1 (CBR1) by the cardioprotectant flavonoid 7-monohydroxyethyl rutoside (monoHER) (2008), Pharm. Res., 25, 1730-1734.
[Zimmermann 2009] Zimmermann, T.; Niesen, F.; Pilka, E.; Knapp, S.; Oppermann, U.; Maier, M. Discovery of a potent and selective inhibitor for human carbonyl reductase 1 from propionate scanning applied to the macrolide zearalenone (2009), Bioorg. Med. Chem., 17, 530-536.
[Ye 2009b] Ye, Q.; Yan, M.; Yao, Z.; Xu, L.; Cao, H.; Li, Z.; Chen, Y.; Li, S.; Bai, J.; Xiong, J.; Ying, H.; Ouyang, P. A new member of the short-chain dehydrogenases/reductases superfamily: purification, characterization and substrate specificity of a recombinant carbonyl reductase from Pichia stipitis (2009), Biores. Technol., 100, 6022-6027.
[Ma 2013] Ma, Y.H.; Lv, D.Q.; Zhou, S.; Lai, D.Y.; Chen, Z.M. Characterization of an aldo-keto reductase from Thermotoga maritima with high thermostability and a broad substrate spectrum (2013), Biotechnol. Lett., 35, 757-762.
[Gao 2013] Gao, C.; Zhang, L.; Xie, Y.; Hu, C.; Zhang, Y.; Li, L.; Wang, Y.; Ma, C.; Xu, P. Production of (3S)-acetoin from diacetyl by using stereoselective NADPH-dependent carbonyl reductase and glucose dehydrogenase (2013), Biores. Technol., 137, 111-115.
[Staab 2011] Staab, C.A.; Hartmanova, T.; El-Hawari, Y.; Ebert, B.; Kisiela, M.; Wsol, V.; Martin, H.J.; Maser, E. Studies on reduction of S-nitrosoglutathione by human carbonyl reductases 1 and 3 (2011), Chem. Biol. Interact., 191, 95-103.
[Hartmanova 2013] Hartmanova, T.; Tambor, V.; Len?o, J.; Staab-Weijnitz, C.A.; Maser, E.; Wsol, V. S-nitrosoglutathione covalently modifies cysteine residues of human carbonyl reductase 1 and affects its activity (2013), Chem. Biol. Interact., 202, 136-145.
[Bleicher 1991] Bleicher, K.; Winter, J. Purification and properties of F420- and NADP(+)-dependent alcohol dehydrogenases of Methanogenium liminatans and Methanobacterium palustre, specific for secondary alcohols (1991), Eur. J. Biochem., 200, 43-51.
[Li 2010] Li, N.; Ni, Y.; Sun, Z. Purification and characterization of carbonyl reductase from Candida krusei SW 2026 involved in enantioselective reduction of ethyl 2-oxo-4-phenylbutyrate (2010), J. Mol. Catal. B, 66, 190-197.
[Molnari 2012] Molnari, J.; Myers, A. Carbonyl reduction of bupropion in human liver (2012), Xenobiotica, 42, 550-561.
[Ferguson 2015] Ferguson, D.C.; Cheng, Q.; Blanco, J.G. Characterization of the canine snthracycline-metabolizing enzyme carbonyl reductase 1 (cbr1) and the functional isoform cbr1 V218 (2015), Drug Metab. Dispos., 43, 922-927.
[Fukuda 2016] Fukuda, Y.; Sakuraba, H.; Araki, T.; Ohshima, T.; Yoneda, K. Catalytic properties and crystal structure of thermostable NAD(P)H-dependent carbonyl reductase from the hyperthermophilic archaeon Aeropyrum pernix K1 (2016), Enzyme Microb. Technol., 91, 17-25.
[Fukuda 2015] Fukuda, Y.; Sone, T.; Sakuraba, H.; Araki, T.; Ohshima, T.; Shibata, T.; Yoneda, K. A novel NAD(P)H-dependent carbonyl reductase specifically expressed in the thyroidectomized chicken fatty liver: catalytic properties and crystal structure (2015), FEBS J., 282, 3918-3928.
[Rotondo 2016] Rotondo, R.; Moschini, R.; Renzone, G.; Tuccinardi, T.; Balestri, F.; Cappiello, M.; Scaloni, A.; Mura, U.; Del-Corso, A. Human carbonyl reductase 1 as efficient catalyst for the reduction of glutathionylated aldehydes derived from lipid peroxidation (2016), Free Radic. Biol. Med., 99, 323-332.
[Jin 2019] Jin, Q.; Wu, Z.; Dou, Y.; Yang, Y.; Xia, J.; Jin, Z. A novel carbonyl reductase with anti-Prelog stereospecificity for the production of t-butyl 6-cyano-(3R,5R)-dihydroxyhexanoate (2019), 3 Biotech, 9, 194 .
[Luo 2019] Luo, W.; Du, H.; Bonku, E.; Hou, Y.; Li, L.; Wang, X.; Yang, Z. An alkali-tolerant carbonyl reductase from Bacillus subtilis by gene mining identification and application (2019), Catal. Lett., 149, 2973-2983 .
[Qin 2019] Qin, Y.; Ruan, T.; Hou, H.; Hou, Y.; Yang, Z.; Quan, C. A novel thermal stable carbonyl reductase from Bacillus cereus by gene mining as biocatalyst for beta-carbonyl ester asymmetric reduction reaction (2019), Catal. Lett., 149, 610-618 .
[Karanam 2019] Karanam, V.; Chaudhury, D.; Chadha, A. Understanding (R) specific carbonyl reductase from candida parapsilosis ATCC 7330 [CpCR] Substrate scope, kinetic studies and the role of zinc (2019), Catalysts, 9, 702 .
[Moschini 2017] Moschini, R.; Rotondo, R.; Renzone, G.; Balestri, F.; Cappiello, M.; Scaloni, A.; Mura, U.; Del-Corso, A. Kinetic features of carbonyl reductase 1 acting on glutathionylated aldehydes (2017), Chem. Biol. Interact., 276, 127-132 .
[Ramsden 2018] Ramsden, D.; Smith, D.; Arenas, R.; Frederick, K.; Cerny, M.A. Identification and characterization of a selective human carbonyl reductase 1 substrate (2018), Drug Metab. Dispos., 46, 1434-1440 .
[Morgan 2017] Morgan, R.A.; Beck, K.R.; Nixon, M.; Homer, N.Z.M.; Crawford, A.A.; Melchers, D.; Houtman, R.; Meijer, O.C.; Stomby, A.; Anderson, A.J.; Upreti, R.; Stimson, R.H.; Olsson, T.; Michoel, T.; Cohain, A.; Ruusalepp, A.; Schadt, E.E.; Bjoerkegren, J.L.M.; Andrew, R.; Kenyon, C.J.; Hadoke, P.W.F.; Odermatt, A.; Keen, J. Carbonyl reductase 1 catalyzes 20beta-reduction of glucocorticoids, modulating receptor activation and metabolic complications of obesity (2017), Sci. Rep., 7, 10633 .
[Kandeel 2019] Kandeel, M.; Al-Taher, A.; Al-Nazawi, M.; Ohhashi, K. Substructural dynamics of the phase-I drug metabolizing enzyme, carbonyl reductase 1, in response to various substrate and inhibitor configurations (2019), Trop. J. Pharm. Res., 18, 1635-1641 .